MNXR134260: R01438

Reaction: L-valine = 2-methyl-3-oxopropanoate
Not balanced or not checked.
Compounds:
- L-valine (MNXM199; chebi:57762), C5H11NO2, charge 0, SMILES CC(C)[C@H]([NH3+])C(=O)[O-]
- 2-methyl-3-oxopropanoate (MNXM305; chebi:57700), C4H5O3, charge -1, SMILES CC(C=O)C(=O)[O-]

The same reaction in each source database:
- ModelSEED rxn01047 (R01438): L-Valine = 3-Oxo-2-methylpropanoate
